Organism: Homo sapiens
Specific function: Iron-regulatory hormone that acts as an erythroid regulator after hemorrhage: produced by erythroblasts following blood loss and mediates suppression of hepcidin (HAMP) expression in the liver, thereby promoting increased iron absorption and mobilization from stores. Promotes lipid uptake into adipocytes and hepatocytes via transcriptional up-regulation of genes involved in fatty acid uptake.

Associated metabolites
Hepcidin

Gene Ontology
Biological process: cellular iron ion homeostasis; negative regulation of gluconeogenesis; positive regulation of glucose import; positive regulation of insulin receptor signaling pathway; positive regulation of fatty acid transport; regulation of fatty acid metabolic process
Cellular component: extracellular space; extracellular region
Molecular function: hormone activity

References
PMID 15815621, PMID 15489334, PMID 24880340

Protein: Erythroferrone (gene ERFE, UniProt Q4G0M1, HMDBP14616); also called Complement C1q tumor necrosis factor-related protein 15, Myonectin